Pathway: heme A biosynthesis
Organism: Brucella anthropi (strain ATCC 49188 / DSM 6882 / CCUG 24695 / JCM 21032 / LMG 3331 / NBRC 15819 / NCTC 12168 / Alc 37) (Ochrobactrum anthropi)

Class: Porphyrin-containing compound metabolism

Sub-pathway: heme A from heme O
Step 1 of 1: Heme A synthase, gene ctaA (Oant_2502), UniProt A6X1W1, EC 1.17.99.9
  Fe(II)-heme o + 2 A + H2O => Fe(II)-heme a + 2 AH2 [RHEA:63388]
  Cofactors: heme b
  Location: Cell membrane; Multi-pass membrane protein
  Function: Catalyzes the conversion of heme O to heme A by two successive hydroxylations of the methyl group at C8. The first hydroxylation forms heme I, the second hydroxylation results in an unstable dihydroxymethyl group, which spontaneously dehydrates, resulting in the formyl group of heme A.
  Evidence for the pathway: by sequence model
